Organism: Escherichia coli O81 (strain ED1a)

Member: Phosphoenolpyruvate carboxykinase (ATP), gene pckA (ECED1_4063), UniProt B7N136, EC 4.1.1.49
  oxaloacetate + ATP = phosphoenolpyruvate + ADP + CO2 [RHEA:18617]
  Cofactors: Mn(2+)
  Location: Cytoplasm
  Function: Involved in the gluconeogenesis. Catalyzes the conversion of oxaloacetate (OAA) to phosphoenolpyruvate (PEP) through direct phosphoryl transfer between the nucleoside triphosphate and OAA.
  Evidence for the pathway: by sequence model
Member: Glucose-6-phosphate isomerase, gene pgi (ECED1_4740), UniProt B7MRF7, EC 5.3.1.9
  alpha-D-glucose 6-phosphate = beta-D-fructose 6-phosphate [RHEA:11816]
  Location: Cytoplasm
  Function: Catalyzes the reversible isomerization of glucose-6-phosphate to fructose-6-phosphate.
  Evidence for the pathway: by sequence model

Pathway: gluconeogenesis (carbohydrate biosynthesis) in Escherichia coli O81 (strain ED1a).
